RHEA:81567: L-cysteate + hexadecanoyl-CoA + H(+) = 2-amino-3-oxo-octadecane-1-sulfonate + CO2 + CoA

Left side:
- L-cysteate [L-cysteate(1−)]: CHEBI:58090; formula C3H6NO5S, charge -1; SMILES [NH3+][C@@H](CS(=O)(=O)[O-])C(=O)[O-]
- hexadecanoyl-CoA [palmitoyl-CoA(4−)]: CHEBI:57379; formula C37H62N7O17P3S, charge -4; SMILES CCCCCCCCCCCCCCCC(=O)SCCNC(=O)CCNC(=O)[C@H](O)C(C)(C)COP(=O)([O-])OP(=O)([O-])OC[C@H]1O[C@@H](n2cnc3c(N)ncnc32)[C@H](O)[C@@H]1OP(=O)([O-])[O-]
- H(+) [hydron]: CHEBI:15378; formula H, charge 1; SMILES [H+]
Right side:
- 2-amino-3-oxo-octadecane-1-sulfonate: CHEBI:231946; formula C18H37NO4S, charge 0; SMILES CCCCCCCCCCCCCCCC(=O)[C@@H]([NH3+])CS(=O)(=O)[O-]
- CO2 [carbon dioxide]: CHEBI:16526; formula CO2, charge 0; SMILES O=C=O
- CoA [coenzyme A(4−)]: CHEBI:57287; formula C21H32N7O16P3S, charge -4; SMILES CC(C)(COP(=O)([O-])OP(=O)([O-])OC[C@H]1O[C@@H](n2cnc3c(N)ncnc32)[C@H](O)[C@@H]1OP(=O)([O-])[O-])[C@@H](O)C(=O)NCCC(=O)NCCS
Reaction SMILES (left to right): [NH3+][C@@H](CS(=O)(=O)[O-])C(=O)[O-].CCCCCCCCCCCCCCCC(=O)SCCNC(=O)CCNC(=O)[C@H](O)C(C)(C)COP(=O)([O-])OP(=O)([O-])OC[C@H]1O[C@@H](N2C=NC3=C2N=CN=C3N)[C@H](O)[C@@H]1OP(=O)([O-])[O-].[H+]>>CCCCCCCCCCCCCCCC(=O)[C@@H]([NH3+])CS(=O)(=O)[O-].O=C=O.CC(C)(COP(=O)([O-])OP(=O)([O-])OC[C@H]1O[C@@H](N2C=NC3=C2N=CN=C3N)[C@H](O)[C@@H]1OP(=O)([O-])[O-])[C@@H](O)C(=O)NCCC(=O)NCCS
Status: approved, chemically balanced.

Literature: PMID:38948141, PMID:35476918
